Possible Homo sapiens genes, matched automatically to the figure's text: MANEA, EDEM2, UGGT1

Caption: Simplified pathway for biosynthesis of N-linked glycans. Reproduced from Ref. [31]: Sobala et al. Structure of human endo-α-1,2-mannosidase (MANEA), an antiviral host-glycosylation target. Proc. Natl. Acad. Sci. U.S.A. 2020;117(46):29,595–29,601, 10.1073/pnas.2013620117. Licensed under CC BY-NC-ND 4.0, https://creativecommons.org/licenses/by-nc-nd/4.0/. No changes were made to the original figure
Paper: Therapeutic Targeting of Viral N-Glycosylation Modification: From Molecular Mechanisms to Clinical Application Prospects. Dan Wang, et al. Infect Dis Ther. 2025 Oct 24;14(12). PMC12602813, F1
Pathway figure: Simplified pathway for biosynthesis of N-linked glycans
